epigallocatechin gallate (part 10 of 12)
Homo sapiens, Comparative Toxicogenomics Database, MeSH C045651

- [potassium chromate(VI) co-treated with epigallocatechin gallate] results in decreased expression of TANC2 mRNA (PMID 22079256)
- [potassium chromate(VI) co-treated with epigallocatechin gallate] results in decreased expression of TANGO6 mRNA (PMID 22079256)
- [potassium chromate(VI) co-treated with epigallocatechin gallate] results in decreased expression of TAOK3 mRNA (PMID 22079256)
- [potassium chromate(VI) co-treated with epigallocatechin gallate] results in decreased expression of TARS2 mRNA (PMID 22079256)
- [potassium chromate(VI) co-treated with epigallocatechin gallate] results in increased expression of TAS2R4 mRNA (PMID 22079256)
- [potassium chromate(VI) co-treated with epigallocatechin gallate] results in decreased expression of TASOR mRNA (PMID 22079256)
- [potassium chromate(VI) co-treated with epigallocatechin gallate] results in decreased expression of TASP1 mRNA (PMID 22079256)
- [potassium chromate(VI) co-treated with epigallocatechin gallate] results in decreased expression of TBC1D10A mRNA (PMID 22079256)
- [potassium chromate(VI) co-treated with epigallocatechin gallate] results in decreased expression of TBC1D12 mRNA (PMID 22079256)
- [potassium chromate(VI) co-treated with epigallocatechin gallate] results in decreased expression of TBC1D19 mRNA (PMID 22079256)
- [potassium chromate(VI) co-treated with epigallocatechin gallate] results in decreased expression of TBC1D2 mRNA (PMID 22079256)
- [potassium chromate(VI) co-treated with epigallocatechin gallate] results in decreased expression of TBC1D32 mRNA (PMID 22079256)
- [potassium chromate(VI) co-treated with epigallocatechin gallate] results in decreased expression of TBL1XR1 mRNA (PMID 22079256)
- [potassium chromate(VI) co-treated with epigallocatechin gallate] results in increased expression of TBR1 mRNA (PMID 22079256)
- [potassium chromate(VI) co-treated with epigallocatechin gallate] results in decreased expression of TBX18 mRNA (PMID 22079256)
- [potassium chromate(VI) co-treated with epigallocatechin gallate] results in increased expression of TBX3 mRNA (PMID 22079256)
- [potassium chromate(VI) co-treated with epigallocatechin gallate] results in increased expression of TCAF2 mRNA (PMID 22079256)
- [potassium chromate(VI) co-treated with epigallocatechin gallate] results in decreased expression of TCEAL8 mRNA (PMID 22079256)
- [potassium chromate(VI) co-treated with epigallocatechin gallate] results in decreased expression of TCEANC2 mRNA (PMID 22079256)
- [potassium chromate(VI) co-treated with epigallocatechin gallate] results in decreased expression of TCF4 mRNA (PMID 22079256)
- [potassium chromate(VI) co-treated with epigallocatechin gallate] results in decreased expression of TCP11L1 mRNA (PMID 22079256)
- [potassium chromate(VI) co-treated with epigallocatechin gallate] results in decreased expression of TDP1 mRNA (PMID 22079256)
- [potassium chromate(VI) co-treated with epigallocatechin gallate] results in decreased expression of TDRD3 mRNA (PMID 22079256)
- [potassium chromate(VI) co-treated with epigallocatechin gallate] results in decreased expression of TDRD7 mRNA (PMID 22079256)
- [potassium chromate(VI) co-treated with epigallocatechin gallate] results in decreased expression of TEAD4 mRNA (PMID 22079256)
- [potassium chromate(VI) co-treated with epigallocatechin gallate] results in decreased expression of TEC mRNA (PMID 22079256)
- [potassium chromate(VI) co-treated with epigallocatechin gallate] results in decreased expression of TEFM mRNA (PMID 22079256)
- [potassium chromate(VI) co-treated with epigallocatechin gallate] results in increased expression of TERF2IP mRNA (PMID 22079256)
- [potassium chromate(VI) co-treated with epigallocatechin gallate] results in decreased expression of TET2 mRNA (PMID 22079256)
- [potassium chromate(VI) co-treated with epigallocatechin gallate] results in decreased expression of TEX2 mRNA (PMID 22079256)
- [potassium chromate(VI) co-treated with epigallocatechin gallate] results in decreased expression of TEX30 mRNA (PMID 22079256)
- [potassium chromate(VI) co-treated with epigallocatechin gallate] results in increased expression of TFAM mRNA (PMID 22079256)
- [potassium chromate(VI) co-treated with epigallocatechin gallate] results in decreased expression of TFB1M mRNA (PMID 22079256)
- [potassium chromate(VI) co-treated with epigallocatechin gallate] results in decreased expression of TFCP2 mRNA (PMID 22079256)
- [potassium chromate(VI) co-treated with epigallocatechin gallate] results in decreased expression of TFDP2 mRNA (PMID 22079256)
- epigallocatechin gallate results in increased expression of and affects the localization of TFEB protein (PMID 39313106)
- TFEB protein affects the reaction [epigallocatechin gallate results in decreased expression of VIM protein] (PMID 39313106)
- [potassium chromate(VI) co-treated with epigallocatechin gallate] results in increased expression of TGFBI mRNA (PMID 22079256)
- [potassium chromate(VI) co-treated with epigallocatechin gallate] results in decreased expression of TGFBR1 mRNA (PMID 22079256)
- [potassium chromate(VI) co-treated with epigallocatechin gallate] results in decreased expression of TGFBR3 mRNA (PMID 22079256)
- [potassium chromate(VI) co-treated with epigallocatechin gallate] results in decreased expression of TGIF1 mRNA (PMID 22079256)
- [potassium chromate(VI) co-treated with epigallocatechin gallate] results in increased expression of THAP5 mRNA (PMID 22079256)
- [potassium chromate(VI) co-treated with epigallocatechin gallate] results in decreased expression of THOC1 mRNA (PMID 22079256)
- [potassium chromate(VI) co-treated with epigallocatechin gallate] results in decreased expression of THOC2 mRNA (PMID 22079256)
- [potassium chromate(VI) co-treated with epigallocatechin gallate] results in increased expression of THSD1P1 mRNA (PMID 22079256)
- [potassium chromate(VI) co-treated with epigallocatechin gallate] results in decreased expression of THYN1 mRNA (PMID 22079256)
- [potassium chromate(VI) co-treated with epigallocatechin gallate] results in decreased expression of TIA1 mRNA (PMID 22079256)
- [potassium chromate(VI) co-treated with epigallocatechin gallate] results in decreased expression of TIAM1 mRNA (PMID 22079256)
- [potassium chromate(VI) co-treated with epigallocatechin gallate] results in decreased expression of TIGD2 mRNA (PMID 22079256)
- [Sulindac co-treated with epigallocatechin gallate] results in decreased expression of TIMP3 mRNA (PMID 12628509)
- [potassium chromate(VI) co-treated with epigallocatechin gallate] results in decreased expression of TINF2 mRNA (PMID 22079256)
- [potassium chromate(VI) co-treated with epigallocatechin gallate] results in decreased expression of TJP2 mRNA (PMID 22079256)
- [potassium chromate(VI) co-treated with epigallocatechin gallate] results in decreased expression of TK2 mRNA (PMID 22079256)
- [potassium chromate(VI) co-treated with epigallocatechin gallate] results in decreased expression of TLCD1 mRNA (PMID 22079256)
- [potassium chromate(VI) co-treated with epigallocatechin gallate] results in decreased expression of TLCD4 mRNA (PMID 22079256)
- [potassium chromate(VI) co-treated with epigallocatechin gallate] results in decreased expression of TLE1 mRNA (PMID 22079256)
- [potassium chromate(VI) co-treated with epigallocatechin gallate] results in decreased expression of TLE4 mRNA (PMID 22079256)
- epigallocatechin gallate inhibits the reaction [Paraquat results in increased expression of TLR2 protein] (PMID 27890776)
- [potassium chromate(VI) co-treated with epigallocatechin gallate] results in decreased expression of TLR3 mRNA (PMID 22079256)
- [epigallocatechin gallate co-treated with gallocatechol co-treated with epicatechin gallate co-treated with Catechin analog] inhibits the reaction [Tetradecanoylphorbol Acetate results in increased expression of TLR4 protein] (PMID 26187476)
- epigallocatechin gallate inhibits the reaction [Paraquat results in increased expression of TLR4 protein] (PMID 27890776)
- epigallocatechin gallate inhibits the reaction [Paraquat results in increased expression of TLR9 protein] (PMID 27890776)
- [potassium chromate(VI) co-treated with epigallocatechin gallate] results in decreased expression of TM4SF1 mRNA (PMID 22079256)
- [potassium chromate(VI) co-treated with epigallocatechin gallate] results in decreased expression of TMCC1 mRNA (PMID 22079256)
- [potassium chromate(VI) co-treated with epigallocatechin gallate] results in increased expression of TMEM11 mRNA (PMID 22079256)
- [potassium chromate(VI) co-treated with epigallocatechin gallate] results in decreased expression of TMEM117 mRNA (PMID 22079256)
- [potassium chromate(VI) co-treated with epigallocatechin gallate] results in decreased expression of TMEM120B mRNA (PMID 22079256)
- [potassium chromate(VI) co-treated with epigallocatechin gallate] results in decreased expression of TMEM131L mRNA (PMID 22079256)
- [potassium chromate(VI) co-treated with epigallocatechin gallate] results in decreased expression of TMEM135 mRNA (PMID 22079256)
- [potassium chromate(VI) co-treated with epigallocatechin gallate] results in decreased expression of TMEM138 mRNA (PMID 22079256)
- [potassium chromate(VI) co-treated with epigallocatechin gallate] results in decreased expression of TMEM14A mRNA (PMID 22079256)
- [potassium chromate(VI) co-treated with epigallocatechin gallate] results in decreased expression of TMEM154 mRNA (PMID 22079256)
- [potassium chromate(VI) co-treated with epigallocatechin gallate] results in decreased expression of TMEM164 mRNA (PMID 22079256)
- [potassium chromate(VI) co-treated with epigallocatechin gallate] results in decreased expression of TMEM165 mRNA (PMID 22079256)
- [potassium chromate(VI) co-treated with epigallocatechin gallate] results in decreased expression of TMEM167 mRNA (PMID 22079256)
- [potassium chromate(VI) co-treated with epigallocatechin gallate] results in decreased expression of TMEM171 mRNA (PMID 22079256)
- [potassium chromate(VI) co-treated with epigallocatechin gallate] results in decreased expression of TMEM177 mRNA (PMID 22079256)
- [potassium chromate(VI) co-treated with epigallocatechin gallate] results in decreased expression of TMEM19 mRNA (PMID 22079256)
- [potassium chromate(VI) co-treated with epigallocatechin gallate] results in decreased expression of TMEM267 mRNA (PMID 22079256)
- [potassium chromate(VI) co-treated with epigallocatechin gallate] results in decreased expression of TMEM37 mRNA (PMID 22079256)
- [potassium chromate(VI) co-treated with epigallocatechin gallate] results in decreased expression of TMEM60 mRNA (PMID 22079256)
- [potassium chromate(VI) co-treated with epigallocatechin gallate] results in decreased expression of TMEM62 mRNA (PMID 22079256)
- [potassium chromate(VI) co-treated with epigallocatechin gallate] results in decreased expression of TMEM67 mRNA (PMID 22079256)
- [potassium chromate(VI) co-treated with epigallocatechin gallate] results in decreased expression of TMTC1 mRNA (PMID 22079256)
- [potassium chromate(VI) co-treated with epigallocatechin gallate] results in increased expression of TMX4 mRNA (PMID 22079256)
- [epigallocatechin gallate co-treated with gallocatechol co-treated with epicatechin gallate co-treated with Catechin analog] inhibits the reaction [Lipopolysaccharides results in increased secretion of TNF protein] (PMID 26187476)
- epigallocatechin gallate inhibits the reaction [Glucose results in increased expression of TNF mRNA] (PMID 19557821)
- epigallocatechin gallate inhibits the reaction [Glucose results in increased expression of TNF protein] (PMID 19557821)
- epigallocatechin gallate inhibits the reaction [Lipopolysaccharides results in increased secretion of TNF protein] (PMID 26187476)
- epigallocatechin gallate inhibits the reaction [Paraquat results in increased expression of and results in increased secretion of TNF protein] (PMID 27890776)
- [potassium chromate(VI) co-treated with epigallocatechin gallate] results in decreased expression of TNFAIP2 mRNA (PMID 22079256)
- [potassium chromate(VI) co-treated with epigallocatechin gallate] results in decreased expression of TNFAIP8 mRNA (PMID 22079256)
- [potassium chromate(VI) co-treated with epigallocatechin gallate] results in increased expression of TNFRSF10D mRNA (PMID 22079256)
- [potassium chromate(VI) co-treated with epigallocatechin gallate] results in decreased expression of TNFRSF12A mRNA (PMID 22079256)
- [potassium chromate(VI) co-treated with epigallocatechin gallate] results in decreased expression of TNFRSF19 mRNA (PMID 22079256)
- [potassium chromate(VI) co-treated with epigallocatechin gallate] results in decreased expression of TNFRSF9 mRNA (PMID 22079256)
- [potassium chromate(VI) co-treated with epigallocatechin gallate] results in decreased expression of TNFSF10 mRNA (PMID 22079256)
- [potassium chromate(VI) co-treated with epigallocatechin gallate] results in decreased expression of TNIK mRNA (PMID 22079256)
- [potassium chromate(VI) co-treated with epigallocatechin gallate] results in decreased expression of TNRC6B mRNA (PMID 22079256)
- [potassium chromate(VI) co-treated with epigallocatechin gallate] results in decreased expression of TNS3 mRNA (PMID 22079256)
- [potassium chromate(VI) co-treated with epigallocatechin gallate] results in increased expression of TOB1 mRNA (PMID 22079256)
- [potassium chromate(VI) co-treated with epigallocatechin gallate] results in increased expression of TOMM20 mRNA (PMID 22079256)
- [potassium chromate(VI) co-treated with epigallocatechin gallate] results in decreased expression of TOX mRNA (PMID 22079256)
- epigallocatechin gallate affects the reaction [Doxorubicin affects the expression of TP53 protein] (PMID 35218280)
- epigallocatechin gallate inhibits the reaction [Hydrogen Peroxide results in increased phosphorylation of and results in increased activity of TP53 protein] (PMID 15795422)
- epigallocatechin gallate results in increased expression of and results in increased phosphorylation of and results in increased activity of TP53 protein (PMID 15764647)
- epigallocatechin gallate results in increased expression of and results in increased phosphorylation of TP53 protein (PMID 15657356, 19406223)
- TP53 mRNA affects the susceptibility to epigallocatechin gallate (PMID 19406223)
- TP53 protein results in increased susceptibility to epigallocatechin gallate (PMID 15764647, 23285096)
- [potassium chromate(VI) co-treated with epigallocatechin gallate] results in decreased expression of TP53BP1 mRNA (PMID 22079256)
- [potassium chromate(VI) co-treated with epigallocatechin gallate] results in decreased expression of TPD52L1 mRNA (PMID 22079256)
- [potassium chromate(VI) co-treated with epigallocatechin gallate] results in increased expression of TPP1 mRNA (PMID 22079256)
- [potassium chromate(VI) co-treated with epigallocatechin gallate] results in decreased expression of TPST1 mRNA (PMID 22079256)
- [potassium chromate(VI) co-treated with epigallocatechin gallate] results in decreased expression of TPST2 mRNA (PMID 22079256)
- [potassium chromate(VI) co-treated with epigallocatechin gallate] results in increased expression of TPTEP1 mRNA (PMID 22079256)
- [potassium chromate(VI) co-treated with epigallocatechin gallate] results in decreased expression of TRAF3IP2 mRNA (PMID 22079256)
- [potassium chromate(VI) co-treated with epigallocatechin gallate] results in decreased expression of TRAF5 mRNA (PMID 22079256)
- epigallocatechin gallate inhibits the reaction [Paraquat results in increased expression of TRAF6 protein] (PMID 27890776)
- [potassium chromate(VI) co-treated with epigallocatechin gallate] results in decreased expression of TRAM2 mRNA (PMID 22079256)
- [potassium chromate(VI) co-treated with epigallocatechin gallate] results in decreased expression of TRANK1 mRNA (PMID 22079256)
- [potassium chromate(VI) co-treated with epigallocatechin gallate] results in decreased expression of TRAPPC11 mRNA (PMID 22079256)
- [potassium chromate(VI) co-treated with epigallocatechin gallate] results in decreased expression of TRAPPC12 mRNA (PMID 22079256)
- [potassium chromate(VI) co-treated with epigallocatechin gallate] results in increased expression of TRAPPC2L mRNA (PMID 22079256)
- [potassium chromate(VI) co-treated with epigallocatechin gallate] results in decreased expression of TRAPPC3 mRNA (PMID 22079256)
- [potassium chromate(VI) co-treated with epigallocatechin gallate] results in decreased expression of TRDMT1 mRNA (PMID 22079256)
- [potassium chromate(VI) co-treated with epigallocatechin gallate] results in decreased expression of TRERF1 mRNA (PMID 22079256)
- [potassium chromate(VI) co-treated with epigallocatechin gallate] results in increased expression of TRIB1 mRNA (PMID 22079256)
- [potassium chromate(VI) co-treated with epigallocatechin gallate] results in decreased expression of TRIM21 mRNA (PMID 22079256)
- [potassium chromate(VI) co-treated with epigallocatechin gallate] results in decreased expression of TRIM22 mRNA (PMID 22079256)
- [potassium chromate(VI) co-treated with epigallocatechin gallate] results in decreased expression of TRIM24 mRNA (PMID 22079256)
- [potassium chromate(VI) co-treated with epigallocatechin gallate] results in decreased expression of TRIM37 mRNA (PMID 22079256)
- [potassium chromate(VI) co-treated with epigallocatechin gallate] results in decreased expression of TRIM44 mRNA (PMID 22079256)
- [potassium chromate(VI) co-treated with epigallocatechin gallate] results in increased expression of TRIM46 mRNA (PMID 22079256)
- [potassium chromate(VI) co-treated with epigallocatechin gallate] results in decreased expression of TRIM5 mRNA (PMID 22079256)
- [potassium chromate(VI) co-treated with epigallocatechin gallate] results in decreased expression of TRIM59 mRNA (PMID 22079256)
- [potassium chromate(VI) co-treated with epigallocatechin gallate] results in decreased expression of TRIOBP mRNA (PMID 22079256)
- [potassium chromate(VI) co-treated with epigallocatechin gallate] results in decreased expression of TRIP13 mRNA (PMID 22079256)
- [potassium chromate(VI) co-treated with epigallocatechin gallate] results in decreased expression of TRMT10A mRNA (PMID 22079256)
- [potassium chromate(VI) co-treated with epigallocatechin gallate] results in decreased expression of TRMT2B mRNA (PMID 22079256)
- [potassium chromate(VI) co-treated with epigallocatechin gallate] results in decreased expression of TRPC4AP mRNA (PMID 22079256)
- [potassium chromate(VI) co-treated with epigallocatechin gallate] results in increased expression of TRPV1 mRNA (PMID 22079256)
- [potassium chromate(VI) co-treated with epigallocatechin gallate] results in increased expression of TSC22D2 mRNA (PMID 22079256)
- [potassium chromate(VI) co-treated with epigallocatechin gallate] results in decreased expression of TSPAN15 mRNA (PMID 22079256)
- [potassium chromate(VI) co-treated with epigallocatechin gallate] results in decreased expression of TSPAN18 mRNA (PMID 22079256)
- [potassium chromate(VI) co-treated with epigallocatechin gallate] results in decreased expression of TSPAN5 mRNA (PMID 22079256)
- [potassium chromate(VI) co-treated with epigallocatechin gallate] results in increased expression of TSR1 mRNA (PMID 22079256)
- [potassium chromate(VI) co-treated with epigallocatechin gallate] results in increased expression of TSR2 mRNA (PMID 22079256)
- [potassium chromate(VI) co-treated with epigallocatechin gallate] results in decreased expression of TTC27 mRNA (PMID 22079256)
- [potassium chromate(VI) co-treated with epigallocatechin gallate] results in decreased expression of TTC8 mRNA (PMID 22079256)
- [potassium chromate(VI) co-treated with epigallocatechin gallate] results in decreased expression of TTK mRNA (PMID 22079256)
- [potassium chromate(VI) co-treated with epigallocatechin gallate] results in decreased expression of TTLL1 mRNA (PMID 22079256)
- [potassium chromate(VI) co-treated with epigallocatechin gallate] results in decreased expression of TUBD1 mRNA (PMID 22079256)
- [potassium chromate(VI) co-treated with epigallocatechin gallate] results in decreased expression of TUBGCP5 mRNA (PMID 22079256)
- [potassium chromate(VI) co-treated with epigallocatechin gallate] results in increased expression of TUFM mRNA (PMID 22079256)
- [potassium chromate(VI) co-treated with epigallocatechin gallate] results in decreased expression of TULP4 mRNA (PMID 22079256)
- [potassium chromate(VI) co-treated with epigallocatechin gallate] results in increased expression of TWNK mRNA (PMID 22079256)
- [potassium chromate(VI) co-treated with epigallocatechin gallate] results in increased expression of TXNL4B mRNA (PMID 22079256)
- [potassium chromate(VI) co-treated with epigallocatechin gallate] results in decreased expression of UACA mRNA (PMID 22079256)
- [potassium chromate(VI) co-treated with epigallocatechin gallate] results in decreased expression of UBA3 mRNA (PMID 22079256)
- epigallocatechin gallate affects the reaction [Acetylcysteine results in increased expression of UBA7 protein] (PMID 25649257)
- [potassium chromate(VI) co-treated with epigallocatechin gallate] results in decreased expression of UBA7 mRNA (PMID 22079256)
- [potassium chromate(VI) co-treated with epigallocatechin gallate] results in increased expression of UBALD2 mRNA (PMID 22079256)
- [potassium chromate(VI) co-treated with epigallocatechin gallate] results in decreased expression of UBE2D4 mRNA (PMID 22079256)
- [potassium chromate(VI) co-treated with epigallocatechin gallate] results in decreased expression of UBE2Q2 mRNA (PMID 22079256)
- [potassium chromate(VI) co-treated with epigallocatechin gallate] results in decreased expression of UBE2Z mRNA (PMID 22079256)
- [potassium chromate(VI) co-treated with epigallocatechin gallate] results in increased expression of UBFD1 mRNA (PMID 22079256)
- [potassium chromate(VI) co-treated with epigallocatechin gallate] results in increased expression of UBQLN2 mRNA (PMID 22079256)
- [potassium chromate(VI) co-treated with epigallocatechin gallate] results in increased expression of UBQLN4 mRNA (PMID 22079256)
- [potassium chromate(VI) co-treated with epigallocatechin gallate] results in decreased expression of UBR1 mRNA (PMID 22079256)
- [potassium chromate(VI) co-treated with epigallocatechin gallate] results in decreased expression of UBR2 mRNA (PMID 22079256)
- [potassium chromate(VI) co-treated with epigallocatechin gallate] results in decreased expression of UBR3 mRNA (PMID 22079256)
- [potassium chromate(VI) co-treated with epigallocatechin gallate] results in decreased expression of UBTF mRNA (PMID 22079256)
- [potassium chromate(VI) co-treated with epigallocatechin gallate] results in decreased expression of UFL1 mRNA (PMID 22079256)
- [potassium chromate(VI) co-treated with epigallocatechin gallate] results in decreased expression of UGCG mRNA (PMID 22079256)
- [potassium chromate(VI) co-treated with epigallocatechin gallate] results in decreased expression of ULK3 mRNA (PMID 22079256)
- [potassium chromate(VI) co-treated with epigallocatechin gallate] results in decreased expression of UNC50 mRNA (PMID 22079256)
- [potassium chromate(VI) co-treated with epigallocatechin gallate] results in increased expression of UPF3B mRNA (PMID 22079256)
- [potassium chromate(VI) co-treated with epigallocatechin gallate] results in decreased expression of UPRT mRNA (PMID 22079256)
- [potassium chromate(VI) co-treated with epigallocatechin gallate] results in decreased expression of UQCC2 mRNA (PMID 22079256)
- [potassium chromate(VI) co-treated with epigallocatechin gallate] results in increased expression of UQCRB mRNA (PMID 22079256)
- [Gallic Acid co-treated with gallocatechol co-treated with epigallocatechin gallate co-treated with epicatechin gallate] inhibits the reaction [Hydrogen Peroxide results in decreased expression of UQCRC2 protein] (PMID 29061316)
- [potassium chromate(VI) co-treated with epigallocatechin gallate] results in decreased expression of USP13 mRNA (PMID 22079256)
- [potassium chromate(VI) co-treated with epigallocatechin gallate] results in decreased expression of USP24 mRNA (PMID 22079256)
- [potassium chromate(VI) co-treated with epigallocatechin gallate] results in decreased expression of USP25 mRNA (PMID 22079256)
- [potassium chromate(VI) co-treated with epigallocatechin gallate] results in decreased expression of USP32 mRNA (PMID 22079256)
- [potassium chromate(VI) co-treated with epigallocatechin gallate] results in decreased expression of USP34 mRNA (PMID 22079256)
- [potassium chromate(VI) co-treated with epigallocatechin gallate] results in increased expression of USP36 mRNA (PMID 22079256)
- [potassium chromate(VI) co-treated with epigallocatechin gallate] results in decreased expression of USP6NL mRNA (PMID 22079256)
- [potassium chromate(VI) co-treated with epigallocatechin gallate] results in decreased expression of USP9X mRNA (PMID 22079256)
- [potassium chromate(VI) co-treated with epigallocatechin gallate] results in increased expression of UTP14A mRNA (PMID 22079256)
- [potassium chromate(VI) co-treated with epigallocatechin gallate] results in increased expression of UTP3 mRNA (PMID 22079256)
- [potassium chromate(VI) co-treated with epigallocatechin gallate] results in decreased expression of UTP6 mRNA (PMID 22079256)
- [potassium chromate(VI) co-treated with epigallocatechin gallate] results in decreased expression of UTRN mRNA (PMID 22079256)
- [potassium chromate(VI) co-treated with epigallocatechin gallate] results in decreased expression of UVRAG mRNA (PMID 22079256)
- [potassium chromate(VI) co-treated with epigallocatechin gallate] results in decreased expression of VAMP8 mRNA (PMID 22079256)
- [potassium chromate(VI) co-treated with epigallocatechin gallate] results in decreased expression of VANGL1 mRNA (PMID 22079256)
- [potassium chromate(VI) co-treated with epigallocatechin gallate] results in decreased expression of VAV2 mRNA (PMID 22079256)
- [potassium chromate(VI) co-treated with epigallocatechin gallate] results in increased expression of VCPKMT mRNA (PMID 22079256)
- [potassium chromate(VI) co-treated with epigallocatechin gallate] results in increased expression of VDAC2 mRNA (PMID 22079256)
- epigallocatechin gallate inhibits the reaction [cobaltous chloride results in increased expression of VEGFA mRNA] (PMID 26800359)
- epigallocatechin gallate promotes the reaction [Warfarin inhibits the reaction [Hydrogen Peroxide results in increased expression of VEGFA mRNA]] (PMID 36162953)
- epigallocatechin gallate promotes the reaction [Warfarin inhibits the reaction [Hydrogen Peroxide results in increased expression of VEGFA protein]] (PMID 36162953)
- [potassium chromate(VI) co-treated with epigallocatechin gallate] results in increased expression of VEGFA mRNA (PMID 22079256)
- epigallocatechin gallate inhibits the reaction [sodium arsenite results in increased expression of VIM mRNA] (PMID 38146662)
- epigallocatechin gallate inhibits the reaction [sodium arsenite results in increased expression of VIM protein] (PMID 38146662)
- [potassium chromate(VI) co-treated with epigallocatechin gallate] results in decreased expression of VKORC1L1 mRNA (PMID 22079256)
- [potassium chromate(VI) co-treated with epigallocatechin gallate] results in decreased expression of VMA12 mRNA (PMID 22079256)
- [potassium chromate(VI) co-treated with epigallocatechin gallate] results in decreased expression of VPS13A mRNA (PMID 22079256)
- [potassium chromate(VI) co-treated with epigallocatechin gallate] results in decreased expression of VPS13B mRNA (PMID 22079256)
- [potassium chromate(VI) co-treated with epigallocatechin gallate] results in decreased expression of VPS13C mRNA (PMID 22079256)
- [potassium chromate(VI) co-treated with epigallocatechin gallate] results in decreased expression of VPS13D mRNA (PMID 22079256)
- [potassium chromate(VI) co-treated with epigallocatechin gallate] results in decreased expression of VPS25 mRNA (PMID 22079256)
- [potassium chromate(VI) co-treated with epigallocatechin gallate] results in decreased expression of VPS33B mRNA (PMID 22079256)
- [potassium chromate(VI) co-treated with epigallocatechin gallate] results in decreased expression of VPS50 mRNA (PMID 22079256)
- [potassium chromate(VI) co-treated with epigallocatechin gallate] results in decreased expression of VPS54 mRNA (PMID 22079256)
- [potassium chromate(VI) co-treated with epigallocatechin gallate] results in decreased expression of VPS8 mRNA (PMID 22079256)
- [potassium chromate(VI) co-treated with epigallocatechin gallate] results in decreased expression of VRK1 mRNA (PMID 22079256)
- [potassium chromate(VI) co-treated with epigallocatechin gallate] results in increased expression of WARS1 mRNA (PMID 22079256)
